Reaction: dTDP-4-dehydro-beta-L-rhamnose (MNXM1104310) = dTDP-4-dehydro-6-deoxy-alpha-D-glucose (MNXM1363974)
Mass and charge balanced.
Compounds:
- dTDP-4-dehydro-beta-L-rhamnose (MNXM1104310; chebi:62830), C16H22N2O15P2, charge -2, SMILES CC1=CN([C@H]2C[C@H](O)[C@@H](COP(=O)([O-])OP(=O)([O-])O[C@H]3O[C@@H](C)C(=O)[C@@H](O)[C@H]3O)O2)C(=O)NC1=O
- dTDP-4-dehydro-6-deoxy-alpha-D-glucose (MNXM1363974; chebi:57649), C16H22N2O15P2, charge -2, SMILES CC1=CN([C@H]2C[C@H](O)[C@@H](COP(=O)([O-])OP(=O)([O-])O[C@H]3O[C@H](C)C(=O)[C@H](O)[C@H]3O)O2)C(=O)NC1=O

The same reaction in each source database:
- BiGG: DTDP-4-dehydro-6-deoxy-L-mannose = DTDP-4-dehydro-6-deoxy-D-glucose
- KEGG: dTDP-4-oxo-6-deoxy-D-glucose <=> dTDP-4-dehydro-beta-L-rhamnose
- MetaCyc: dTDP-4-dehydro-6-deoxy-alpha-D-glucopyranose => dTDP-4-dehydro-beta-L-rhamnose
- Rhea: dTDP-4-dehydro-6-deoxy-alpha-D-glucose = dTDP-4-dehydro-beta-L-rhamnose
- SABIO-RK: dTDP-4-dehydro-6-deoxy-D-glucose = dTDP-4-dehydro-beta-L-rhamnose
- ModelSEED: dTDP-4-oxo-6-deoxy-D-glucose = dTDP-4-oxo-L-rhamnose
- VMH: dTDP-4-dehydro-6-deoxy-alpha-D-glucose(2-) => dTDP-4-dehydro-6-deoxy-L-mannose(2-)

Names: DTDP-4-dehydrorhamnose 3,5-epimerase; dTDP-4-dehydro-6-deoxy-alpha-D-glucose 3,5-epimerase; dTDP-4-dehydro-6-deoxy-D-glucose 3,5-epimerase; R06514; TDP-4-keto-L-rhamnose-3,5-epimerase; TDP-4-ketorhamnose 3,5-epimerase; dTDP-4-dehydrorhamnose 3,5-epimerase; dTDP-4-keto-6-deoxyglucose-3,5-epimerase; dTDP-L-rhamnose synthetase; thymidine diphospho-4-ketorhamnose 3,5-epimerase; DTDPDEHYDRHAMEPIM-RXN.c
EC numbers: 5.1.3.13 (dTDP-4-dehydrorhamnose 3,5-epimerase)
Source identifiers: BiGG TDPDRE, KEGG R06514, MetaCyc DTDPDEHYDRHAMEPIM-RXN, Rhea 16969, SABIO-RK 2651, ModelSEED rxn02000, ModelSEED rxn19641, VMH TDPDRE
MetaNetX MNXR146516
